eprinomectin
Homo sapiens, Comparative Toxicogenomics Database, MeSH C101434

Interactions in context:
- eprinomectin inhibits the reaction [Chenodeoxycholic Acid promotes the reaction [NCOA2 protein modified form binds to NR1H4 protein]] (PMID 27773686)

Effects on cell and tissue processes:
- eprinomectin results in decreased glutathione transferase activity, in Erythrocytes (PMID 30091233)
